MNXR144610: octanoyl-[acp]:sulfur sulfurtransferase

Reaction: 2 5'-deoxyadenosine + Lipoyl-ACP + 2 L-methionine = 2 sulfur + 2 S-adenosyl-L-methionine + Octanoyl-ACP
Not balanced or not checked.
Compounds:
- 5'-deoxyadenosine (MNXM1103313; chebi:17319), C10H13N5O3, charge 0, SMILES C[C@H]1O[C@@H](N2C=NC3=C2N=CN=C3N)[C@H](O)[C@@H]1O
- Lipoyl-ACP (MNXM732087; seedM:cpd14956)
- L-methionine (MNXM738804; chebi:57844), C5H11NO2S, charge 0, SMILES CSCC[C@H]([NH3+])C(=O)[O-]
- sulfur (MNXM1107418; chebi:26833), S, charge 0, SMILES S
- S-adenosyl-L-methionine (MNXM1363767; chebi:59789), C15H23N6O5S, charge 1, SMILES C[S+](CC[C@H]([NH3+])C(=O)[O-])C[C@H]1O[C@@H](N2C=NC3=C2N=CN=C3N)[C@H](O)[C@@H]1O
- Octanoyl-ACP (MNXM728540; seedM:cpd11470)
EC numbers: 2.8.1.8 (lipoyl synthase)

The same reaction in each source database:
- ModelSEED rxn07582 (octanoyl-[acp]:sulfur sulfurtransferase; LIP1 (LIPOIC ACID SYNTHASE 1); R07768; lipoic acid synthase): 2 S-Adenosyl-L-methionine + 2 S + Octanoyl-ACP = 2 L-Methionine + 2 5'-Deoxyadenosine + Lipoyl-ACP
- ModelSEED rxn31347 (LIP1 (LIPOIC ACID SYNTHASE 1); lipoic acid synthase; LIP1 (LIPOIC ACID SYNTHASE 1); R_R07768_c; lipoic acid synthase; octanoyl-[acp]:sulfur sulfurtransferase): 2 S-Adenosyl-L-methionine + 2 S + Octanoyl-ACP = 2 L-Methionine + 2 5'-Deoxyadenosine + Lipoyl-ACP
